Caption: The metabolism of Hcy and the relationship between vitamins and this metabolism. Hcy is located at the intersection of the methionine cycle and the transsulfuration pathway. The methionine cycle is responsible for producing the universal methyl donor SAM, which is used in various methyl transfer reactions. The transsulfuration pathway is related to the synthesis of GSH. Vitamin B12, Vitamin B6 act as cofactors in the enzymatic reactions in cycle.
Paper: Oxidative Stress in Autism Spectrum Disorder—Current Progress of Mechanisms and Biomarkers. Xukun Liu, et al. Front Psychiatry. 2022;13:813304. PMC8921264, F3
Pathway figure: Oxidative Stress in Autism Spectrum Disorder—Current Progress of Mechanisms and Biomarkers
